One subsystem of Kim2021 - Development of a Genome-Scale Metabolic Model and Phenome Analysis of the Probiotic Escherichia coli Strain Nissle 1917 (BioModels BIOMD0000001062), a genome-scale metabolic model of Escherichia coli: 1 reaction and 1 gene.
The model assigns no subsystems; reactions are grouped by the KEGG pathway of their KEGG reaction, so a group may be only a fragment of its pathway.

- Acetaldehyde + NAD+ + CoA <=> NADH + Acetyl-CoA + H+ in the cytosol. Acetaldehyde dehydrogenase (acetylating) (EC 1.2.1.10), encoded by adhE [ECOLIN_RS07500]. Rhea 23290, 23291; KEGG R00228; MetaNetX MNXR95210.

Subsystem: Xylene degradation